Pathway figure: CpxRA two-component signal transduction pathway
Paper: Signal Detection and Target Gene Induction by the CpxRA Two-Component System. Patricia A. DiGiuseppe, et al. J Bacteriol. 2003 Apr;185(8):2432-2440. PMC152615, F7

Caption: CpxRA two-component signal transduction pathway. Components of the Cpx pathway reside in each compartment of the bacterial cell. The Cpx pathway can sense inducing cues that enter the signaling pathway at three distinct points. The mechanism by which growth is sensed remains unclear. X represents the second, as yet unidentified, negative regulator of the Cpx pathway. Note that X could be the periplasmic domain of CpxA. OM, outer membrane; IM, inner membrane.
